MNXR143814: RXN-11659.c

Reaction: UDP (MNXM1102128) + 1-O-salicyl-beta-D-glucose (MNXM21683) = UDP-alpha-D-glucose (MNXM1364019) + salicylate (MNXM730078)
Mass and charge balanced.
EC numbers: 2.4.1; 2.4.1.-

The same reaction in each source database:
- MetaCyc RXN-11659: UDP-alpha-D-glucose + salicylate => salicylate beta-D-glucose ester + UDP
- Rhea 62316: salicylate + UDP-alpha-D-glucose = 1-O-salicyl-beta-D-glucose + UDP
- ModelSEED rxn22028 (RXN-11659.c): H+ + SALC + UDP-GLUCOSE = UDP + 2-hydroxybenzoic acid glucose ester
- ModelSEED rxn37087 (RXN-11659.c.metaexp.CPD-12575): UDP-glucose + H+ + SALC = UDP + 2-hydroxybenzoic acid glucose ester
